phosphinothricin
Mus musculus, Comparative Toxicogenomics Database, MeSH C003121

Phosphinothricin results in decreased expression of mRNA:
- Alpk1, Armc2, Ccdc180, Ccdc192, Cfap43, Cfap61, Cftr, Dpf3, Inpp5a, Iqank1, Kcnd3, Klrg1, Odad2, Plcd4, Slc17a9, Slc8b1, Spag16, Sulf1, Syt10, Tmtc1, Wnt2, Zfpm2 (PMID 34597628)
- Peg3 (PMID 25477793)

Phosphinothricin results in increased expression of mRNA:
- Fxr1, Ms4a14, Phkg2, Ppp1r36, Tax1bp1 (PMID 34597628)
- Gfap, Glul (PMID 27031874)
- Arc (PMID 30557575)

Phosphinothricin results in increased expression of protein:
- Fos, Gfap (PMID 27031874)

Phosphinothricin affects the expression of mRNA:
- Pten (PMID 25477793)

Interactions in context:
- Dizocilpine Maleate inhibits the reaction [phosphinothricin results in increased expression of ARC mRNA] (PMID 30557575)
- phosphinothricin results in increased expression of and results in increased activity of GLUL protein (PMID 27031874)

Effects on cell and tissue processes:
- phosphinothricin results in increased histone H3-K27 trimethylation, in Spermatozoa (PMID 34597628)
